phosphatidylcholine biosynthesis
Source: HumanCyc, through Pathway Commons. Organism: Homo sapiens.
The pairs below are inferred automatically from reactions and complexes. Any citations are for those, not for the pair itself.

Relations between its molecules:
2-[4-[4-(2-hydroxy-4,4-dimethyl-2-morpholin-4-iumyl)phenyl]phenyl]-4,4-dimethyl-2-morpholin-4-iumol affects CHKA [PMID 17007874, 20299452].
Each of CHKA, CHKB catalyses a step that precedes the step catalysed by PCYT1A [PMID 7918629, 9593753, 17007874, 19915674]; PCYT1B [PMID 9593753, 17007874, 19915674].
PCYT1A catalyses a step that precedes the step catalysed by CEPT1 [PMID 226153, 7918629, 8244986, 9593753, 10191259, 10893425 and 2 more].
PCYT1B catalyses a step that precedes the step catalysed by CEPT1 [PMID 226153, 8244986, 9593753, 10191259, 10893425, 12216837 and 1 more].
choline is consumed under control of CHKA, CHKB [PMID 17007874, 19915674].
1,2-diacyl-sn-glycerol is consumed under control of CEPT1 [PMID 10191259, 10893425, 12216837, 12221122, 17132865]; CHPT1 [PMID 10191259, 10893425, 12216837, 12221122].
choline phosphate(1-) is consumed under control of PCYT1A [PMID 7918629]; PCYT1B.
CTP(4-) is consumed under control of PCYT1A [PMID 7918629, 9593753]; PCYT1B [PMID 9593753].
CDP-choline(1-) is consumed under control of CEPT1 [PMID 226153, 8244986, 10191259]; CHPT1.
choline is used to produce choline phosphate(1-).
1,2-diacyl-sn-glycerol is used to produce 1,2-diacyl-sn-glycero-3-phosphocholine(1+); cytidine 5'-monophosphate(2-) [PMID 10191259, 10893425, 12216837, 12221122, 17132865].
Each of choline phosphate(1-), CTP(4-) is used to produce CDP-choline(1-).
CDP-choline(1-) is used to produce 1,2-diacyl-sn-glycero-3-phosphocholine(1+), cytidine 5'-monophosphate(2-).
CEPT1 controls production of 1,2-diacyl-sn-glycero-3-phosphocholine(1+) [PMID 10191259]; cytidine 5'-monophosphate(2-) [PMID 226153, 8244986, 10191259, 10893425, 12216837, 12221122 and 1 more].
CHKA controls production of choline phosphate(1-) [PMID 17007874].
CHKB controls production of choline phosphate(1-).
CHPT1 controls production of 1,2-diacyl-sn-glycero-3-phosphocholine(1+); cytidine 5'-monophosphate(2-) [PMID 10191259, 10893425, 12216837, 12221122].
PCYT1A controls production of CDP-choline(1-) [PMID 7918629].
PCYT1B controls production of CDP-choline(1-).
1,2-diacyl-sn-glycerol reacts with CDP-choline(1-).
choline phosphate(1-) reacts with CTP(4-).

Genes (6): CEPT1, CHKA, CHKB, CHPT1, PCYT1A, PCYT1B
Small molecules (8): 1,2-diacyl-sn-glycero-3-phosphocholine(1+); 1,2-diacyl-sn-glycerol; 2-[4-[4-(2-hydroxy-4,4-dimethyl-2-morpholin-4-iumyl)phenyl]phenyl]-4,4-dimethyl-2-morpholin-4-iumol; CDP-choline(1-); CTP(4-); choline; choline phosphate(1-); cytidine 5'-monophosphate(2-)